Regulated entity: DNA primase complex
Type: complex
Organism: Homo sapiens
Identifier: SIGNOR-C261
Members: PRIM1, PRIM2

Curated causal relations that act on it:
1. PRIM1 (DNA primase small subunit) is a component of DNA primase complex (complex).
  Evidence (PMID 24043831; in vitro): Here, we describe the crystal structure of human primase in heterodimeric form consisting of full-length catalytic subunit and a C-terminally truncated large subunit.
2. PRIM2 (DNA primase large subunit) is a component of DNA primase complex (complex).
  Evidence (PMID 24043831; in vitro): Here, we describe the crystal structure of human primase in heterodimeric form consisting of full-length catalytic subunit and a C-terminally truncated large subunit.